Text mining of the figure suggests these Homo sapiens genes: PTEN, MTOR, KLLN, PARP4, MANCR

Caption: Summary of genetic susceptibility of BC and TC. In part 1, PTEN hamartoma tumor syndrome (PHTS, comprising Cowden, Bannayan-Riley-Ruvalcaba, and Proteus-like syndromes) is due to germline mutations of tumor suppressor gene: phosphatase and tensin homolog (PTEN). The gene mutation of PTEN upregulates the PI3K-AKT pathway. SDHx (the succinate dehydrogenase complex) mutations can dysregulate TP53 by upregulating p53 proteasomal. KLLN gene encodes the KLLN protein, which is a transcription factor. KLLN mutation influences TP53 dysregulation. In part 2, PARP4 gene encodes poly-ADP-ribose polymerases (PARPs) and is an important component of DNA repair. MANCR (mitotically-associated long noncoding RNA) is an important regulator of the genomic stability of aggressive breast cancer. The vascular endothelial growth factor (VEGF) was overexpressed in TC and BC. In part 3, increased oncogenic single nucleotide polymorphism (SNP) burden in co-occurrence of BC and TC.
Paper: Links between Breast and Thyroid Cancer: Hormones, Genetic Susceptibility and Medical Interventions. Man Lu, et al. Cancers (Basel). 2022 Oct;14(20):5117. PMC9600751, F4
Pathway figure: Links between Breast and Thyroid Cancer: Hormones, Genetic Susceptibility and Medical Interventions
